Organism: Homo sapiens
Source: miRTarBase
Content: experimentally tested microRNA to target interactions; genes are those of the organism named

Weak evidence from HITS-CLIP, PMID 19536157 (1):
PLAA

Weak evidence from PAR-CLIP, PMID 21572407 (1):
PNPO

Weak evidence from PAR-CLIP, PMID 24398324 (1):
- GATA6 (GATA binding protein 6)

microRNA: hsa-miR-4800-3p
